Caption: Inset I: molecular chaperones, including HSP, regulate protein folding and ubiquitin-proteasome system (UPS)-mediated degradation, while disaggregase could return misfolded proteins to their natively folded and functional state. Inset II: dysfunction in the autophagy-lysosomal pathway could underlie accumulation of pathogenic protein aggregates and damaged mitochondria. Inset III: impairment of mitochondrial quality control through mitophagy and mitochondrial dynamics results in reduced energy production and dysfunctional proteostasis network. Inset IV: transcellular propagation and seeding of protein aggregates could underlie the disease progression. Inset V: abnormal stress granule dynamics that favor aggregation and aberrant incorporation of misfolded proteins contributes to toxicity. Inset VI: soluble forms of protein assemblies induce both pre- and postsynaptic impairments, leading to network dysfunction. HSP; heat shock protein.
Paper: Converging pathways in neurodegeneration, from genetics to mechanisms. Li Gan, et al. Nat Neurosci. 2018 Oct;21(10):1300-1309. PMC6278826, F2
Pathway figure: Converging pathways in neurodegeneration, from genetics to mechanisms
